Text mining of the figure suggests these Homo sapiens genes: JAK2, STAT1, CTNNB1, ID2, CDK2

Caption: Diagram depicting hypothetical mechanisms by which the polycystins directly affect gene transcription and regulate the cell cycle. PC1 binds and activates JAK2 in a PC2-dependent manner. JAK2 is a member of the Janus kinase family of tyrosine kinases which in turn phosphorylates and activates the transcription factor STAT-1, upregulating p21waf (a cell cycle inhibitor), inhibiting cyclin-dependent kinase 2 (Cdk2), and inducing cell cycle arrest in G0/G1. PC2 binds Id2, a helix-loop-helix protein, and prevents its translocation to the nucleus and suppression of p21waf, thus preventing Cdk2 activation and cell cycle progression. The C-terminal tail of PC1 can be cleaved and migrate to the nucleus. Two non-mutually exclusive models have been suggested. In the first, PC1 normally sequesters the transcription factor STAT6 on cilia thereby preventing its activation. Interruption of luminal fluid flow (e.g. after ureteral clamping or renal injury) triggers the cleavage of the final 112 amino acids. This p112 fragment interacts with STAT6 and the co-activator P100 and stimulates transcriptional activity. In the second, mechanical stimulation of the primary cilium normally triggers the cleavage and release of the entire C terminal tail (p200). This p200 fragment contains a nuclear localization motif, binds β-catenin in the nucleus, and inhibits its ability to activate T-cell factor-dependent gene transcription, a major effector of the canonical Wnt signaling pathway.
Paper: Treatment Strategies and Clinical Trial Design in ADPKD. Vicente E. Torres. Adv Chronic Kidney Dis. ;17(2):190-204. PMC4127876, F1
Pathway figure: Diagram depicting hypothetical mechanisms by which the polycystins directly affect gene transcription and regulate the cell cycle
